Pathway figure: Neferine Ameliorates Sepsis-Induced Myocardial Dysfunction Through Anti-Apoptotic and Antioxidative Effects by Regulating the PI3K/AKT/mTOR Signaling Pathway
Paper: Neferine Ameliorates Sepsis-Induced Myocardial Dysfunction Through Anti-Apoptotic and Antioxidative Effects by Regulating the PI3K/AKT/mTOR Signaling Pathway. Zhen Qi, et al. Front Pharmacol. 2021;12:706251. PMC8344844, F9

Caption: Schematic representation of the effects of neferine on sepsis-induced myocardial dysfunction. Neferine suppressed LPS-induced cells apoptosis by regulating the PI3K/AKT/mTOR signaling pathway, which attenuates oxidative damage.
